Relations of Homo sapiens CGAS in HumanCyc, through Pathway Commons
These relations were computed from reaction records, so a cited paper may support only one of the underlying steps.

CGAS catalyses a step that follows the step catalysed by ATP5F1A [PMID 12110673, 30007416]; ATP5F1B [PMID 12110673, 30007416]; ATP5F1C [PMID 12110673, 30007416]; ATP5F1D [PMID 12110673, 30007416]; ATP5F1E [PMID 12110673, 30007416]; ATP5MC1 [PMID 12110673, 30007416]; ATP5MC2 [PMID 12110673, 30007416]; ATP5MC3 [PMID 12110673, 30007416]; ATP5ME [PMID 12110673, 30007416]; ATP5MF [PMID 12110673, 30007416]; ATP5MG [PMID 12110673, 30007416]; ATP5PB [PMID 12110673, 30007416]; ATP5PD [PMID 12110673, 30007416]; ATP5PF [PMID 12110673, 30007416]; ATP5PO [PMID 12110673, 30007416]; ATP6V0A1 [PMID 9572882, 9916796, 10888887, 18157129, 18632794, 19113919 and 1 more]; ATP6V0B [PMID 9572882, 9916796, 10888887, 18157129, 18632794, 19113919 and 1 more]; ATP6V0C [PMID 9572882, 9916796, 10888887, 18157129, 18632794, 19113919 and 1 more]; ATP6V0D1 [PMID 9572882, 9916796, 10888887, 18157129, 18632794, 19113919 and 1 more]; ATP6V0E1 [PMID 9572882, 9916796, 10888887, 18157129, 18632794, 19113919 and 1 more]; ATP6V1A [PMID 9572882, 9916796, 10888887, 18157129, 18632794, 19113919 and 1 more]; ATP6V1B2 [PMID 9572882, 9916796, 10888887, 18157129, 18632794, 19113919 and 1 more]; ATP6V1C1 [PMID 9572882, 9916796, 10888887, 18157129, 18632794, 19113919 and 1 more]; ATP6V1D [PMID 9572882, 9916796, 10888887, 18157129, 18632794, 19113919 and 1 more]; ATP6V1E1 [PMID 9572882, 9916796, 10888887, 18157129, 18632794, 19113919 and 1 more].
CGAS catalyses a step that follows the step catalysed by ATP6V1F [PMID 9572882, 9916796, 10888887, 18157129, 18632794, 19113919 and 1 more]; ATP6V1G1 [PMID 9572882, 9916796, 10888887, 18157129, 18632794, 19113919 and 1 more]; ATP6V1H [PMID 9572882, 9916796, 10888887, 18157129, 18632794, 19113919 and 1 more]; ATPAF1 [PMID 12110673, 30007416]; ATPAF2 [PMID 12110673, 30007416]; MT-ATP6 [PMID 12110673, 30007416]; MT-ATP8 [PMID 12110673, 30007416]; NME1 [PMID 9924799, 30007416]; NME2 [PMID 9924799, 30007416]; NME2P1 [PMID 30007416]; NME3 [PMID 30007416]; NME4 [PMID 9098850, 30007416]; NME5 [PMID 30007416]; NME6 [PMID 30007416]; NME7 [PMID 30007416]; NUDT10 [PMID 12121577, 30007416]; NUDT11 [PMID 12121577, 30007416]; NUDT5 [PMID 27257257, 30007416]; PKLR [PMID 1896471, 2040271, 3126495, 11960989, 15982340, 15996096 and 9 more]; PKM [PMID 1854723, 1896471, 2040271, 3126495, 11960989, 15982340 and 10 more]; VDAC1 [PMID 30007416]; VDAC2 [PMID 30007416]; VDAC3 [PMID 30007416]; VPS9D1 [PMID 12110673, 30007416].
CGAS controls consumption of ATP(4-) [PMID 21947006, 22705373, 23142775, 23258412, 23258413, 23647843 and 1 more]; GTP(4-) [PMID 21947006, 22705373, 23142775, 23258412, 23258413, 23647843 and 1 more].
CGAS controls production of 2'-3'-cGAMP(2-) [PMID 30007416].